Source: MetaCyc pathway diagram

Processes:
1. (E,E)-piperoyl-CoA + piperidine => piperine + coenzyme A + H+
   catalysed by: piperidine piperoyltransferase

The pathway described above is: piperine biosynthesis

Identifier: PWY-5752
